BCKDHA: pathway-derived functional interactions
Reactome functional interaction network. Organism: Homo sapiens.

BCKDHA acts on [catalysis, same complex] DBT.
BCKDHA is acted on by [catalysis] BCKDK, PPM1K.
BCKDHA is functionally linked, without direction, to [same complex] BCKDHB, DLD.